Reaction: NADH + (R)-3-hydroxybutanoate + 2 H(+) = (R)-3-hydroxybutanal + NAD(+) + H2O
Mass and charge balanced.
Compounds:
- NADH (MNXM10; chebi:57945), C21H27N7O14P2, charge -2, SMILES NC(=O)C1=CN([C@@H]2O[C@H](COP(=O)([O-])OP(=O)([O-])OC[C@H]3O[C@@H](N4C=NC5=C4N=CN=C5N)[C@H](O)[C@@H]3O)[C@@H](O)[C@H]2O)C=CC1
- (R)-3-hydroxybutanoate (MNXM1104965; chebi:10983), C4H7O3, charge -1, SMILES C[C@@H](O)CC(=O)[O-]
- H(+) (MNXM1; mnx:PROTON), H, charge 1, SMILES [H+]
- (R)-3-hydroxybutanal (MNXM1132500; metacycM:CPD-23750), C4H8O2, charge 0, SMILES C[C@@H](O)CC=O
- NAD(+) (MNXM8; chebi:57540), C21H26N7O14P2, charge -1, SMILES NC(=O)C1=CC=C[N+]([C@@H]2O[C@H](COP(=O)([O-])OP(=O)([O-])OC[C@H]3O[C@@H](N4C=NC5=C4N=CN=C5N)[C@H](O)[C@@H]3O)[C@@H](O)[C@H]2O)=C1
- H2O (WATER; mnx:WATER), H2O, charge 0, SMILES [H]O[H]

The same reaction in each source database:
- MetaCyc: (R)-3-hydroxybutanal + H2O + NAD+ => (R)-3-hydroxybutanoate + NADH + 2 H+

Names: aldehyde dehydrogenase (NAD(+))
EC numbers: 1.2.1.3 (aldehyde dehydrogenase (NAD(+)))
Source identifiers: MetaCyc RXN-21863
MetaNetX MNXR193474
